Integrative Network Pharmacology, Molecular Docking, and Dynamics Simulations Reveal the Mechanisms of Cinnamomum tamala in Diabetic Nephropathy Treatment: An In Silico Study
Integrative Network Pharmacology, Molecular Docking, and Dynamics Simulations Reveal the Mechanisms of Cinnamomum tamala in Diabetic Nephropathy Treatment: An In Silico Study. Rashmi Singh, et al. Curr Issues Mol Biol. 2024 Nov;46(11). PMC11592827, F6

Compound–target–pathway network constructed by Cytoscape software (blue round rectangle nodes represent pathway names, pink diamond-shaped nodes represent compounds, purple circular-shaped nodes represent targets, and edges represent the relation between nodes)

Possible Homo sapiens genes, matched automatically to the figure's text: ERBB4, MDM2, RARB, CASP7, VDR, JAK3, CASP1, ESR2, NR1H3, FABP4, IL2, NOS3, INSR, GSK3B, FGFR1, GSTM1, MMP9, NQO1, MMP2, STAT1, SRC, APOA2, RXRA, CDC42, AKT2, FABP5, GRB2, AKT1, PDPK1, XIAP, EGFR, MMP3, GSTP1, CASP3, JAK2, ESR1
